Chaseviridae DNA primase/helicase
KEGG ortholog K26867
